Organism: Mycosarcoma maydis (Corn smut fungus) (Ustilago maydis)

Member: Molybdopterin synthase sulfur carrier subunit, gene UMAG_12084, UniProt P0CT28
  Location: Cytoplasm
  Function: Acts as a sulfur carrier required for molybdopterin biosynthesis. Component of the molybdopterin synthase complex that catalyzes the conversion of precursor Z into molybdopterin by mediating the incorporation of 2 sulfur atoms into precursor Z to generate a dithiolene group. In the complex, serves as sulfur donor by being thiocarboxylated (-COSH) at its C-terminus by UBA4. After interaction with MOCS2B, the sulfur is then transferred to precursor Z to form molybdopterin.
  Evidence for the pathway: by sequence model

Pathway: molybdopterin biosynthesis (cofactor biosynthesis) in Mycosarcoma maydis (Corn smut fungus) (Ustilago maydis).
